# HTH-type transcriptional regulator GntR (gntR, b3438, UniProt P0ACP5)

Organism: Escherichia coli K-12 MG1655
General function: transcription, DNA-templated
Specific function: Negative regulator for the gluconate utilization system GNT-I, the gntUKR operon.

## Gene Ontology
Function: cellular response to DNA damage stimulus; D-gluconate catabolic process; DNA binding; negative regulation of transcription, DNA-templated; positive regulation of transcription, DNA-templated; sequence-specific DNA binding transcription factor activity; transcription, DNA-templated